Organism: Mus musculus
Source: miRTarBase
Content: experimentally tested microRNA to target interactions; genes are those of the organism named

Repressed targets with strong evidence (1):
- Cox6a2 (cytochrome c oxidase subunit 6A2): Luciferase reporter assay, Microarray, qRT-PCR, Western blot; PMID 26010876

Tested and not found to be a functional target (2):
- Ndufb7 (NADH:ubiquinone oxidoreductase subunit B7): Luciferase reporter assay, Microarray, qRT-PCR, Western blot; PMID 26010876
- Ndufs5 (NADH:ubiquinone oxidoreductase core subunit S5): Luciferase reporter assay, Microarray, qRT-PCR, Western blot; PMID 26010876

Weak evidence from HITS-CLIP, PMID 21258322 (1):
Slc35e1

microRNA: mmu-miR-423-3p
